Organism: Escherichia coli K-12 MG1655
Source: RegulonDB 14.5
Regulator type: transcription factor
Targets: 8 genes (5 activated, 2 repressed, 1 both)
Site symmetry: inverted-repeat
Sequences: binding site in capitals, flanks in lower case

Regulated transcription units and genes:
- gadW (promoter gadWp2): gadW, DNA-binding transcriptional dual regulator GadW
    activator; weak evidence (gene expression analysis). PMID 20126629, 32582066
- rsd (promoter rsdp2, sigma70): rsd, regulator of sigma D
    activator; strong evidence (high-throughput genomic selex-chip evidence; binding of purified proteins; gene expression analysis). PMID 30225374
- rmf (promoter rmfp): rmf, ribosome modulation factor
    activator; strong evidence (high-throughput genomic selex-chip evidence; binding of purified proteins; gene expression analysis). PMID 30225374
- ftsQAZ (promoter ftsQp, sigma38): ftsQ, cell division protein FtsQ; ftsA, cell division protein FtsA; ftsZ, cell division protein FtsZ
    repressor, site tgtgggaatgTCAAAAGTAGTAGCAGAAaatgctctac at -163.5 from the transcription start; strong evidence (binding of purified proteins; gene expression analysis). PMID 11555297, 1915297
    repressor, site atacgtattcAACCGTCCGGAACCTTCTatgattatga at -15.5 from the transcription start; strong evidence (binding of purified proteins). PMID 11555297
    repressor, site tgggaatgtcAAAAGTAGTAGCAGAAAAtgctctacaa at -161.5 from the transcription start; strong evidence (binding of purified proteins; gene expression analysis). PMID 11555297
- gadY (promoter gadYp, sigma38): gadY, small regulatory RNA GadY
    activator; weak evidence (gene expression analysis). PMID 32582066
- ftsQAZ (promoter ftsQp1, sigma70): ftsQ, cell division protein FtsQ; ftsA, cell division protein FtsA; ftsZ, cell division protein FtsZ
    repressor, site tgggaatgtcAAAAGTAGTAGCAGAAAAtgctctacaa at -161.5 from the transcription start; strong evidence (binding of purified proteins; gene expression analysis). PMID 11555297
    repressor, site atacgtattcAACCGTCCGGAACCTTCTatgattatga at -15.5 from the transcription start; strong evidence (binding of purified proteins). PMID 11555297
    repressor, site tgtgggaatgTCAAAAGTAGTAGCAGAAaatgctctac at -163.5 from the transcription start; strong evidence (binding of purified proteins; gene expression analysis). PMID 11555297, 1915297
- ftsQ (promoter ftsQp2, sigma38): ftsQ, cell division protein FtsQ
    activator, site tgggaatgtcAAAAGTAGTAGCAGAAAAtgctctacaa at -36.5 from the transcription start; strong evidence (binding of purified proteins; gene expression analysis). PMID 11555297
- ydiV (promoter ydiVp, sigma24): rflP, anti-FlhDC factor RflP
    activator, site ataatctaaaAAAAGGACCCCTGAAAAagtggttaac at -53.0 from the transcription start; strong evidence (automated inference based on similarity to consensus sequences; binding of purified proteins; gene expression analysis). PMID 18560382

Regulon: SdiA regulon
The transcription factor SdiA, for "Suppressor of the cell division inhibitor," is possibly positively autoregulated and controls the transcription of the genes involved in cell division and acid tolerance . SdiA has been shown to increase transcription from the P2 promoter of the ftsQAZ operon by facilitating RNA polymerase binding to the promoter region . SdiA activates the expression of ydiV, which is involved in the interaction between two quorum-sensing systems. An sdiA ydiV double mutant reduces cAMP levels, which inhibits quorum-sensing system 2 . Expression of sdiA itself is regulated by a mechanism similar to quorum sensing: exposure to conditioned medium results in a 50-80% decrease in sdiA expression .
Encoded by: sdiA
Also called: SdiA
Active forms: SdiA
